Organism: Mus musculus
Source: CORUM
Cell line: primary neurons
Purification: coimmunoprecipitation
Reference: PMID 24988431

Subunits (3):
- Arrb1 (arrestin, beta 1): Beta-arrestin-1
- Becn1 (beclin 1, autophagy related): Beclin-1
- Pik3c3 (phosphatidylinositol 3-kinase catalytic subunit type 3): Phosphatidylinositol 3-kinase catalytic subunit type 3

Complex: Arrb1-Becn1-Pik3c3 complex, induced by (OGD) oxygen-glucose deprivation
The interaction between Arrb1 and Becn1-Pik3c3 was detected under the OGD condition (oxygen-glucose deprivation) but not normal conditions in WT neurons.
Functions: regulation of autophagy; autophagosome assembly
Disease: Arrb1 is recruited to the Becn1 core complex upon ischemic stress in neurons.Deletion of Arrb1 impaired the interaction between Becn1 and Pik3c3, which is a critical event for autophagosome formation upon ischemic stress, and markedly reduced the kinase activity of PIK3C3.
